Adhesion Class GPCRs
Class: G protein-coupled receptor

Members:
ADGRA1: ADGRA1 (adhesion G protein-coupled receptor A1)
ADGRA2: ADGRA2 (adhesion G protein-coupled receptor A2)
ADGRA3: ADGRA3 (adhesion G protein-coupled receptor A3)
ADGRB1: ADGRB1 (adhesion G protein-coupled receptor B1)
ADGRB2: ADGRB2 (adhesion G protein-coupled receptor B2)
ADGRB3: ADGRB3 (adhesion G protein-coupled receptor B3)
CELSR1: CELSR1 (cadherin EGF LAG seven-pass G-type receptor 1)
CELSR2: CELSR2 (cadherin EGF LAG seven-pass G-type receptor 2)
CELSR3: CELSR3 (cadherin EGF LAG seven-pass G-type receptor 3)
ADGRD1: ADGRD1 (adhesion G protein-coupled receptor D1)
ADGRD2: ADGRD2 (adhesion G protein-coupled receptor D2)
ADGRE1: ADGRE1 (adhesion G protein-coupled receptor E1)
ADGRE2: ADGRE2 (adhesion G protein-coupled receptor E2)
ADGRE3: ADGRE3 (adhesion G protein-coupled receptor E3)
ADGRE4P: ADGRE4P (adhesion G protein-coupled receptor E4, pseudogene)
ADGRE5: ADGRE5 (adhesion G protein-coupled receptor E5)
ADGRF1: ADGRF1 (adhesion G protein-coupled receptor F1)
ADGRF2: ADGRF2P (adhesion G protein-coupled receptor F2, pseudogene)
ADGRF3: ADGRF3 (adhesion G protein-coupled receptor F3)
ADGRF4: ADGRF4 (adhesion G protein-coupled receptor F4)
ADGRF5: ADGRF5 (adhesion G protein-coupled receptor F5)
ADGRG1: ADGRG1 (adhesion G protein-coupled receptor G1)
ADGRG2: ADGRG2 (adhesion G protein-coupled receptor G2)
ADGRG3: ADGRG3 (adhesion G protein-coupled receptor G3)
ADGRG4: ADGRG4 (adhesion G protein-coupled receptor G4)
ADGRG5: ADGRG5 (adhesion G protein-coupled receptor G5)
ADGRG6: ADGRG6 (adhesion G protein-coupled receptor G6)
ADGRG7: ADGRG7 (adhesion G protein-coupled receptor G7)
ADGRL1: ADGRL1 (adhesion G protein-coupled receptor L1)
ADGRL2: ADGRL2 (adhesion G protein-coupled receptor L2)
ADGRL3: ADGRL3 (adhesion G protein-coupled receptor L3)
ADGRL4: ADGRL4 (adhesion G protein-coupled receptor L4)
ADGRV1: ADGRV1 (adhesion G protein-coupled receptor V1)